Ppp1r9b: innate immunity interactions
Curated in InnateDB. Organism: Mus musculus.

- Irf8 interacts with Ppp1r9b (physical association; Ppp1r9b dna). chromatin immunoprecipitation array, macrophage, ascites, PMID 21731497